Fluorodeoxyglucose F18
Mus musculus, Comparative Toxicogenomics Database, MeSH D019788

Interactions in context:
- [MRK 003 results in decreased expression of SLC2A1 protein] which results in decreased uptake of Fluorodeoxyglucose F18 (PMID 20197467)

Effects on cell and tissue processes:
- [1,1-dimethylbutyl-1-deoxy-Delta(9)-THC results in increased glucose import] which results in increased import of Fluorodeoxyglucose F18, in Frontal Lobe (PMID 26976670)
- [1,1-dimethylbutyl-1-deoxy-Delta(9)-THC results in increased glucose import] which results in increased import of Fluorodeoxyglucose F18, in Temporal Lobe (PMID 26976670)
- [1,1-dimethylbutyl-1-deoxy-Delta(9)-THC results in increased glucose import] which results in increased import of Fluorodeoxyglucose F18, in Hippocampus (PMID 26976670)
- [Doxorubicin affects glucose import] which results in increased import of Fluorodeoxyglucose F18, in Blood (PMID 34057017)
- [Doxorubicin affects glucose import] which results in increased import of Fluorodeoxyglucose F18, in Spleen (PMID 34057017)
- [Doxorubicin affects glucose import] which results in increased import of Fluorodeoxyglucose F18, in Brain (PMID 34057017)
- [Doxorubicin affects glucose import] which results in increased import of Fluorodeoxyglucose F18, in Heart (PMID 34057017)
- [Doxorubicin affects glucose import] which results in increased import of Fluorodeoxyglucose F18, in Liver (PMID 34057017)
- [Doxorubicin affects glucose import] which results in increased import of Fluorodeoxyglucose F18, in Lung (PMID 34057017)
- [Doxorubicin affects glucose import] which results in increased import of Fluorodeoxyglucose F18, in Kidney (PMID 34057017)
